Ubiquinone biosynthesis in Neisseria gonorrhoeae (strain ATCC 700825 / FA 1090)

Class: Cofactor biosynthesis

Member: 4-hydroxybenzoate octaprenyltransferase, gene ubiA (NGO_0312), UniProt Q5F9S8, EC 2.5.1.39
  all-trans-octaprenyl diphosphate + 4-hydroxybenzoate = 4-hydroxy-3-(all-trans-octaprenyl)benzoate + diphosphate [RHEA:27782]
  Cofactors: Mg(2+)
  Location: Cell inner membrane; Multi-pass membrane protein
  Evidence for the pathway: by sequence model
Member: 3-octaprenyl-4-hydroxybenzoate carboxy-lyase, gene ubiD (NGO_1345), UniProt Q5F742, EC 4.1.1.98
  a 4-hydroxy-3-(all-trans-polyprenyl)benzoate + H(+) = a 2-(all-trans-polyprenyl)phenol + CO2 [RHEA:41680]
  Cofactors: prenylated FMN, Mn(2+)
  Location: Cell membrane; Peripheral membrane protein
  Function: Catalyzes the decarboxylation of 3-octaprenyl-4-hydroxy benzoate to 2-octaprenylphenol, an intermediate step in ubiquinone biosynthesis.
  Evidence for the pathway: by sequence model
Member: Ubiquinone/menaquinone biosynthesis C-methyltransferase UbiE, gene ubiE (NGO_0321), UniProt Q5F9R9, EC 2.1.1.163, 2.1.1.201
  a 2-demethylmenaquinol + S-adenosyl-L-methionine = a menaquinol + S-adenosyl-L-homocysteine + H(+) [RHEA:42640]
  a 2-methoxy-6-(all-trans-polyprenyl)benzene-1,4-diol + S-adenosyl-L-methionine = a 5-methoxy-2-methyl-3-(all-trans-polyprenyl)benzene-1,4-diol + S-adenosyl-L-homocysteine + H(+) [RHEA:28286]
  Function: Methyltransferase required for the conversion of demethylmenaquinol (DMKH2) to menaquinol (MKH2) and the conversion of 2-polyprenyl-6-methoxy-1,4-benzoquinol (DDMQH2) to 2-polyprenyl-3-methyl-6-methoxy-1,4-benzoquinol (DMQH2).
  Evidence for the pathway: by sequence model
